Type: microRNA
Organism: Homo sapiens

Targets:
- [this microRNA] represses the expression of DKK3 by post transcriptional regulation. PMID 23538390
- [this microRNA] represses the expression of LRP6 by post transcriptional regulation. PMID 29402412
- [this microRNA] represses the expression of SMAD4 by post transcriptional regulation. PMID 23538390
- [this microRNA] destabilizes TET1 by post transcriptional regulation. PMID 37584255

Regulator: hsa-miR-183-5p
Identifier: URS0000528CBC_9606